A drug

[Properties]
- Formula: C11H13N3
- Exact mass: 187.1109
- Mol weight: 187.241

[Efficacy]
- Antidepressant

Name of this drug: Deximafen (USAN/INN)
KEGG drug D00974

[Cross-references]
- CAS: 42116-77-8
- PubChem: 7848037
- ChEMBL: CHEMBL2104276
- LigandBox: D00974
